Organism: Homo sapiens

Regulation collected from pathway and interaction resources:
- CREB1 (Cyclic AMP-responsive element-binding protein 1) activates [this gene product] [SPIKE; PMID 20864035]

Intercellular roles and location: intracellular

Target: ZNF575
Identifier: Q86XF7
Protein name: Zinc finger protein 575